Slc45a4 (MGI:MGI:2146236)
GO-CAM causal activity model. Organism: Mus musculus.

Annotated activities:
- Slc45a4 acts causally upstream of or within sucrose transport [PMID 25164149]
- Slc45a4 has sucrose:proton symporter activity [PMID 25164149]